Lipe (lipase E, hormone sensitive type)
Mus musculus, PhosphoSitePlus regulatory sites

Protein type: EC 3.1.1.79; Lipase
UniProt: P54310

Modified sites with a known effect (4):
- S358 phosphorylation: GGFVAQTsKSHEPYL | domain Abhydrolase_3 | function: enzymatic activity, induced | process: autophagy, inhibited | PMID 33657384; 34695513
- S557 phosphorylation: PTESMRRsVSEAALA | function: enzymatic activity, induced; phosphorylation | process: signaling pathway regulation | note: Phosphorylation of HSL leads to lipolysis and browning of adipose tissue; inhibits phosphorylation at S559; Rictor/mTORC2 signaling in energy metabolism in fat cells | PMID 19942859; 20332342; 30126894
- S559 phosphorylation: ESMRRSVsEAALAQP | function: phosphorylation | note: inhibits phosphorylation at S557 | PMID 19942859
- S651 phosphorylation: GFHPRRSsQGVLHMP | domain Abhydrolase_3 | function: activity, induced; intracellular localization; enzymatic activity, induced | PMID 21186937; 24273196; 30126894; 33888116
